Organism: Chlorobium limicola (strain DSM 245 / NBRC 103803 / 6330)

Sub-pathway: biotin from 7,8-diaminononanoate
Step 2 of 2: Biotin synthase, gene bioB (Clim_2430), UniProt B3EI42, EC 2.8.1.6
  (4R,5S)-dethiobiotin + (sulfur carrier)-SH + 2 reduced [2Fe-2S]-[ferredoxin] + 2 S-adenosyl-L-methionine = (sulfur carrier)-H + biotin + 2 5'-deoxyadenosine + 2 L-methionine + 2 oxidized [2Fe-2S]-[ferredoxin] [RHEA:22060]
  Cofactors: [4Fe-4S] cluster, [2Fe-2S] cluster
  Function: Catalyzes the conversion of dethiobiotin (DTB) to biotin by the insertion of a sulfur atom into dethiobiotin via a radical-based mechanism.
  Evidence for the pathway: by sequence model

Pathway: biotin biosynthesis (cofactor biosynthesis) in Chlorobium limicola (strain DSM 245 / NBRC 103803 / 6330).
